PAPPA2: pathway-derived functional interactions
Reactome functional interaction network. Organism: Homo sapiens.

PAPPA2 acts on [catalysis] IGF1, IGF2, IGFALS, IGFBP4, IGFBP5.